hnrnpr (ZFIN:ZDB-GENE-040426-2766)
GO-CAM causal activity model. Organism: Danio rerio.

Annotated activities:
- hnrnpr has mRNA binding [PMID 20167579]
- hnrnpr acts causally upstream of or within axon extension involved in axon guidance [PMID 20167579]